EC 2.5.1.18: glutathione transferase (BRENDA) (part 4 of 27)
KM in Homo sapiens: 0.48 mM for GSH (30°C, mutant enzyme Y108W, reaction with 1,2-epoxy-3-(p-nitrophenoxy)propane) [Park 2005a]; 0.65 mM for 1,2-dichloro-4-nitrobenzene (30°C, wild-type enzyme) [Park 2005a]; 0.84 mM for 1,2-dichloro-4-nitrobenzene (30°C, mutant enzyme Y108A) [Park 2005a]; 0.88 mM for GSH (30°C, pH 6.5, wild-type enzyme, reaction with DELTA5-androstene-3,17-dione) [Park 2005a]; 0.9 mM for cumene hydroperoxide (30°C, mutant enzyme Y108W) [Park 2005a]; 1.3 mM for 1,2-epoxy-3-(p-nitrophenoxy)propane (30°C, mutant enzyme Y108A) [Park 2005a]; 1.76 mM for GSH (30°C, mutant enzyme Y108A, reaction with cumene hydroperoxide) [Park 2005a]; 1.84 mM for 1,2-epoxy-3-(p-nitrophenoxy)propane (30°C, mutant enzyme Y108F) [Park 2005a]; 2.11 mM for cumene hydroperoxide (30°C, mutant enzyme Y108F) [Park 2005a]; 8 mM for cumene hydroperoxide (30°C, mutant enzyme Y108A) [Park 2005a]; 0.72 mM for 1-chloro-2,4-dinitrobenzene (pH 7.4, 30°C, purified recombinant isozyme P1-1) [Hayeshi 2007]; 0.86 mM for glutathione (pH 7.4, 30°C, purified recombinant isozyme P1-1) [Hayeshi 2007]; stopped flow rapid kinetics, overview [Ricci 2005]; quantitative screening for improved catalytic activity of mutant isozymes GST T1-1 towards CMAC using flow cytometry, up to a 20000fold increase in kcat/KM compared to wild-type GSTT1-1 is achieved, overview [Griswold 2006]; kinetics, single-enzyme MichaelisMenten model [Cannady 2006]; 0.00324 mM for cryptophycin 52 (pH 7.4, 37°C) [Cannady 2006]; 0.035 mM for (R,R)-trans-stilbene oxide (wild type enzyme G112C, at 30°C in 250 mM Tris-HCl buffer, pH 7.2) [Ivarsson 2007]; 0.06 mM for (R,R)-trans-stilbene oxide (wild type enzyme I10C, at 30°C in 250 mM Tris-HCl buffer, pH 7.2) [Ivarsson 2007]; 0.08 mM for (S,S)-trans-stilbene oxide (wild type enzyme G112C, at 30°C in 250 mM Tris-HCl buffer, pH 7.2) [Ivarsson 2007]; 0.1 mM for (R,R)-trans-stilbene oxide (wild type enzyme, at 30°C in 250 mM Tris-HCl buffer, pH 7.2) [Ivarsson 2007]; 0.11 mM for (S,S)-trans-stilbene oxide (wild type enzyme, at 30°C in 250 mM Tris-HCl buffer, pH 7.2) [Ivarsson 2007]; 0.12 mM for (S,S)-trans-stilbene oxide (wild type enzyme I10C, at 30°C in 250 mM Tris-HCl buffer, pH 7.2) [Ivarsson 2007]; 0.8 mM for (R,R)-1-phenylpropylene oxide (wild type enzyme I10C, at 30°C in 250 mM Tris-HCl buffer, pH 7.2) [Ivarsson 2007]; 0.9 mM for (R,R)-1-phenylpropylene oxide (wild type enzyme G112C, at 30°C in 250 mM Tris-HCl buffer, pH 7.2) [Ivarsson 2007]; 1.3 mM for (S)-styrene-7,8-oxide (mutant enzyme I10C, at 30°C in 250 mM Tris-HCl buffer, pH 7.2) [Ivarsson 2007]
KM in Homo sapiens: 1.6 mM for (S)-styrene-7,8-oxide (mutant enzyme G112C, at 30°C in 250 mM Tris-HCl buffer, pH 7.2) [Ivarsson 2007]; 2.2 mM for (S,S)-1-phenylpropylene oxide (wild type enzyme, at 30°C in 250 mM Tris-HCl buffer, pH 7.2) [Ivarsson 2007]; 2.4 mM for (S,S)-1-phenylpropylene oxide (wild type enzyme I10C, at 30°C in 250 mM Tris-HCl buffer, pH 7.2) [Ivarsson 2007]; 2.4 mM for (R,R)-1-phenylpropylene oxide (wild type enzyme, at 30°C in 250 mM Tris-HCl buffer, pH 7.2) [Ivarsson 2007]; 3.8 mM for (S,S)-1-phenylpropylene oxide (wild type enzyme G112C, at 30°C in 250 mM Tris-HCl buffer, pH 7.2) [Ivarsson 2007]; 4.2 mM for (R)-styrene-7,8-oxide (mutant enzyme G112C, at 30°C in 250 mM Tris-HCl buffer, pH 7.2) [Ivarsson 2007]; 4.7 mM for (R)-styrene-7,8-oxide (wild type enzyme, at 30°C in 250 mM Tris-HCl buffer, pH 7.2) [Ivarsson 2007]; 4.9 mM for (S)-styrene-7,8-oxide (wild type enzyme, at 30°C in 250 mM Tris-HCl buffer, pH 7.2) [Ivarsson 2007]; 8.8 mM for (R)-styrene-7,8-oxide (mutant enzyme I10C, at 30°C in 250 mM Tris-HCl buffer, pH 7.2) [Ivarsson 2007]; 0.232 mM for 3,4-dinitrobenzanilide (in phosphate buffered saline, pH 7.4, at 37°C) [Fujikawa 2008]; 0.25 mM for glutathione (mutant enzyme T67A, in phosphate buffer (pH 6.5), at 25°C) [Huang 2008b]; 0.31 mM for glutathione (wild type enzyme, in phosphate buffer (pH 6.5), at 25°C) [Huang 2008b]; 0.64 mM for 1-chloro-2,4-dinitrobenzene (mutant enzyme D94N, in phosphate buffer (pH 6.5), at 25°C) [Huang 2008b]; 0.73 mM for glutathione (mutant enzyme D90N, in phosphate buffer (pH 6.5), at 25°C) [Huang 2008b]; 0.88 mM for glutathione (mutant enzyme R74Q, in phosphate buffer (pH 6.5), at 25°C) [Huang 2008b]; 0.9 mM for 1-chloro-2,4-dinitrobenzene (mutant enzyme R74Q, in phosphate buffer (pH 6.5), at 25°C) [Huang 2008b]; 1 mM for 1-chloro-2,4-dinitrobenzene (wild type enzyme, in phosphate buffer (pH 6.5), at 25°C) [Huang 2008b]; 1.11 mM for 1-chloro-2,4-dinitrobenzene (mutant enzyme R70Q, in phosphate buffer (pH 6.5) ,at 25°C) [Huang 2008b]; 1.26 mM for 1-chloro-2,4-dinitrobenzene (mutant enzyme T67A, in phosphate buffer (pH 6.5), at 25°C) [Huang 2008b]; 1.62 mM for 1-chloro-2,4-dinitrobenzene (mutant enzyme D90N, in phosphate buffer (pH 6.5), at 25°C) [Huang 2008b]; 4.1 mM for glutathione (mutant enzyme R70Q, in phosphate buffer (pH 6.5), at 25°C) [Huang 2008b]; 52 mM for glutathione (mutant enzyme D94N, in phosphate buffer (pH 6.5), at 25°C) [Huang 2008b]; 0.002 mM for 7-chloro-4-nitrobenz-2-oxa-1,3-diazole (mutant enzyme I104V/A113V, in 0.1 M phosphate buffer at pH 6.5) [Parker 2008]
KM in Homo sapiens: 0.003 mM for glutathione (mutant enzyme I104V/A113V, in the presence of cosubstrate 7-chloro-4-nitrobenz-2-oxa-1,3-diazole, in 0.1 M phosphate buffer at pH 6.5) [Parker 2008]; 0.004 mM for 7-chloro-4-nitrobenz-2-oxa-1,3-diazole (wild type enzyme, in 0.1 M phosphate buffer at pH 6.5) [Parker 2008]; 0.007 mM for 7-chloro-4-nitrobenz-2-oxa-1,3-diazole (mutant enzyme I104V, in 0.1 M phosphate buffer at pH 6.5) [Parker 2008]; 0.007 mM for glutathione (mutant enzyme I104V, in the presence of cosubstrate 7-chloro-4-nitrobenz-2-oxa-1,3-diazole, in 0.1 M phosphate buffer at pH 6.5) [Parker 2008]; 0.008 mM for glutathione (wild type enzyme, in the presence of cosubstrate 7-chloro-4-nitrobenz-2-oxa-1,3-diazole, in 0.1 M phosphate buffer at pH 6.5) [Parker 2008]; 0.011 mM for 7-chloro-4-nitrobenz-2-oxa-1,3-diazole (mutant enzyme A113V, in 0.1 M phosphate buffer at pH 6.5) [Parker 2008]; 0.014 mM for glutathione (mutant enzyme A113V, in the presence of cosubstrate 7-chloro-4-nitrobenz-2-oxa-1,3-diazole, in 0.1 M phosphate buffer at pH 6.5) [Parker 2008]; 0.06 mM for Ethacrynic acid (mutant enzyme104V, in 0.1 M phosphate buffer at pH 6.5) [Parker 2008]; 0.08 mM for glutathione (mutant enzyme I104V/A113V, in the presence of cosubstrate 1-chloro-2,4-dinitrobenzene, in 0.1 M phosphate buffer at pH 6.5) [Parker 2008]; 0.08 mM for Ethacrynic acid (mutant enzyme104V, in 0.1 M phosphate buffer at pH 6.5) [Parker 2008]; 0.09 mM for Ethacrynic acid (mutant enzyme104V, in 0.1 M phosphate buffer at pH 6.5) [Parker 2008]; 0.11 mM for glutathione (mutant enzyme I104V, in the presence of cosubstrate 1-chloro-2,4-dinitrobenzene, in 0.1 M phosphate buffer at pH 6.5) [Parker 2008]; 0.13 mM for glutathione (mutant enzyme A113V, in the presence of cosubstrate 1-chloro-2,4-dinitrobenzene, in 0.1 M phosphate buffer at pH 6.5) [Parker 2008]; 0.15 mM for glutathione (wild type enzyme, in the presence of cosubstrate 1-chloro-2,4-dinitrobenzene, in 0.1 M phosphate buffer at pH 6.5) [Parker 2008]; 0.17 mM for glutathione (mutant enzyme I104V, in the presence of cosubstrate ethacrynic acid, in 0.1 M phosphate buffer at pH 6.5) [Parker 2008]; 0.17 mM for glutathione (wild type enzyme, in the presence of cosubstrate ethacrynic acid, in 0.1 M phosphate buffer at pH 6.5) [Parker 2008]; 0.2 mM for glutathione (mutant enzyme I104V/A113V, in the presence of cosubstrate ethacrynic acid, in 0.1 M phosphate buffer at pH 6.5) [Parker 2008]; 0.21 mM for glutathione (mutant enzyme A113V, in the presence of cosubstrate ethacrynic acid, in 0.1 M phosphate buffer at pH 6.5) [Parker 2008]
KM in Homo sapiens: 0.21 mM for Ethacrynic acid (wild type enzyme, in 0.1 M phosphate buffer at pH 6.5) [Parker 2008]; 1.2 mM for 1-chloro-2,4-dinitrobenzene (wild type enzyme, in 0.1 M phosphate buffer at pH 6.5) [Parker 2008]; 1.4 mM for 1-chloro-2,4-dinitrobenzene (mutant enzyme A113V, in 0.1 M phosphate buffer at pH 6.5) [Parker 2008]; 2.3 mM for 1-chloro-2,4-dinitrobenzene (mutant enzyme I104V/A113V, in 0.1 M phosphate buffer at pH 6.5) [Parker 2008]; 2.9 mM for 1-chloro-2,4-dinitrobenzene (mutant enzyme I104V, in 0.1 M phosphate buffer at pH 6.5) [Parker 2008]; 0.32 mM for glutathione (untagged recombinant wild type enzyme, at 30°C, in 0.1 M potassium phosphate buffer, pH 6.5) [Wu 2007]; 0.37 mM for glutathione (His-tagged recombinant wild type enzyme, at 30°C, in 0.1 M potassium phosphate buffer, pH 6.5) [Wu 2007]; 0.53 mM for glutathione (mutant enzyme C14A/C47A/C101A, at 30°C, in 0.1 M potassium phosphate buffer, pH 6.5) [Wu 2007]; 0.66 mM for 1-chloro-2,4-dinitrobenzene (His-tagged recombinant wild type enzyme, at 30°C, in 0.1 M potassium phosphate buffer, pH 6.5) [Wu 2007]; 0.88 mM for 1-chloro-2,4-dinitrobenzene (untagged recombinant wild type enzyme, at 30°C, in 0.1 M potassium phosphate buffer, pH 6.5) [Wu 2007]; 0.97 mM for 1-chloro-2,4-dinitrobenzene (mutant enzyme C47A/C101A, at 30°C, in 0.1 M potassium phosphate buffer, pH 6.5) [Wu 2007]; 1.03 mM for glutathione (mutant enzyme C14A/C47A/C101A/C169A, at 30°C, in 0.1 M potassium phosphate buffer, pH 6.5) [Wu 2007]; 1.56 mM for glutathione (mutant enzyme C47A/C101A, at 30°C, in 0.1 M potassium phosphate buffer, pH 6.5) [Wu 2007]; 1.66 mM for 1-chloro-2,4-dinitrobenzene (mutant enzyme C14A/C47A/C101A/C169A, at 30°C, in 0.1 M potassium phosphate buffer, pH 6.5) [Wu 2007]; 2.4 mM for 1-chloro-2,4-dinitrobenzene (mutant enzyme C14A/C47A/C101A, at 30°C, in 0.1 M potassium phosphate buffer, pH 6.5) [Wu 2007]; steady-state kinetics of recombinant His6-tagged wild-type and mutant isozymes GST T1-1, substrate 1,3-bis-(2-chloroethyl)-1-nitrosourea [Larsson 2010]; 0.6 mM for 1,3-Bis-(2-chloroethyl)-1-nitrosourea (pH 7.4, 37°C, recombinant mutant F2:1215) [Larsson 2010]; 1 mM for 1,3-Bis-(2-chloroethyl)-1-nitrosourea (pH 7.4, 37°C, recombinant wild-type isozyme GST-T1-1) [Larsson 2010]; kinetic analysis, overview. GSTM2-2 does not follow a rapid equilibrium Michaelis-Menten mechanism. However, the low catalytic activity of the GSTM2-2 isoenzyme and its high affinity for brostallicin prevent an accurate kinetic study [Pezzola 2010]
KM in Homo sapiens: 0.005 mM for brostallicin (pH 6.5, 25°C, GSTM2-2) [Pezzola 2010]; 4.5 mM for glutathione (pH 6.5, 25°C, GSTM2-2) [Pezzola 2010]; kinetic analysis of wild-type and mutant enzymes, overview [Shokeer 2010]; 0.058 mM for iodohexane (pH 8.0, 30°C, recombinant wild-type enzyme) [Shokeer 2010]; 0.083 mM for iodobutane (pH 8.0, 30°C, recombinant wild-type enzyme) [Shokeer 2010]; 0.085 mM for iodomethane (pH 8.0, 30°C, recombinant wild-type enzyme) [Shokeer 2010]; thermodynamic and molecular docking of wild-type and R15L mutant enzymes, overview [Gildenhuys 2010]; recombinant hGSTk, steady-state kinetics, overview [Wang 2011]; 0.17 mM for 1-chloro-2,4-dinitrobenzene (pH 7.4, 25°C, recombinant GSTk mutant W126A) [Wang 2011]; 0.19 mM for glutathione (pH 7.4, 25°C, recombinant wild-type GSTk) [Wang 2011]; 0.34 mM for 1-chloro-2,4-dinitrobenzene (pH 7.4, 25°C, recombinant GSTk mutant P17A) [Wang 2011]; 0.62 mM for 1-chloro-2,4-dinitrobenzene (pH 7.4, 25°C, recombinant GSTk mutant M91A) [Wang 2011]; 0.63 mM for 1-chloro-2,4-dinitrobenzene (pH 7.4, 25°C, recombinant GSTk mutant M91K) [Wang 2011]; 0.64 mM for 1-chloro-2,4-dinitrobenzene (pH 7.4, 25°C, recombinant GSTk mutant F83W) [Wang 2011]; 0.74 mM for 1-chloro-2,4-dinitrobenzene (pH 7.4, 25°C, recombinant GSTk mutant P56A) [Wang 2011]; 0.91 mM for 1-chloro-2,4-dinitrobenzene (pH 7.4, 25°C, recombinant GSTk mutant F87A) [Wang 2011]; 1.03 mM for glutathione (pH 7.4, 25°C, recombinant GSTk mutant S200A) [Wang 2011]; 1.08 mM for 1-chloro-2,4-dinitrobenzene (pH 7.4, 25°C, recombinant GSTk mutant P55A) [Wang 2011]; 1.1 mM for 1-chloro-2,4-dinitrobenzene (pH 7.4, 25°C, recombinant wild-type GSTk) [Wang 2011]; 1.25 mM for glutathione (pH 7.4, 25°C, recombinant GSTk mutant K62A) [Wang 2011]; 1.3 mM for 1-chloro-2,4-dinitrobenzene (pH 7.4, 25°C, recombinant GSTk mutant F83A) [Wang 2011]; 1.38 mM for 1-chloro-2,4-dinitrobenzene (pH 7.4, 25°C, recombinant GSTk mutant F87W) [Wang 2011]; 1.45 mM for 1-chloro-2,4-dinitrobenzene (pH 7.4, 25°C, recombinant GSTk mutant L58A) [Wang 2011]; 1.61 mM for glutathione (pH 7.4, 25°C, recombinant GSTk mutant S19A) [Wang 2011]; 1.68 mM for glutathione (pH 7.4, 25°C, recombinant GSTk mutant P56A) [Wang 2011]; 2.01 mM for 1-chloro-2,4-dinitrobenzene (pH 7.4, 25°C, recombinant GSTk mutant I44A) [Wang 2011]; 2.59 mM for 1-chloro-2,4-dinitrobenzene (pH 7.4, 25°C, recombinant GSTk mutant L15A) [Wang 2011]; 4.44 mM for 1-chloro-2,4-dinitrobenzene (pH 7.4, 25°C, recombinant GSTk mutant L88A) [Wang 2011]
KM in Homo sapiens: 4.53 mM for glutathione (pH 7.4, 25°C, recombinant GSTk mutant N53A) [Wang 2011]; 4.74 mM for glutathione (pH 7.4, 25°C, recombinant GSTk mutant D201A) [Wang 2011]; 9.81 mM for glutathione (pH 7.4, 25°C, recombinant GSTk mutant L183A) [Wang 2011]; 17.34 mM for glutathione (pH 7.4, 25°C, recombinant GSTk mutant S16A) [Wang 2011]; 20.45 mM for glutathione (pH 7.4, 25°C, recombinant GSTk mutant Y18F) [Wang 2011]; 25.26 mM for glutathione (pH 7.4, 25°C, recombinant GSTk mutant K62E) [Wang 2011]; 60.89 mM for glutathione (pH 7.4, 25°C, recombinant GSTk mutant D69T) [Wang 2011]; 105.4 mM for glutathione (pH 7.4, 25°C, recombinant GSTk mutant D69A) [Wang 2011]; 123.6 mM for glutathione (pH 7.4, 25°C, recombinant GSTk mutant R202A) [Wang 2011]; 0.014 mM for gamma-Glu-Cys-Sar (mutant enzyme I104V/A113V, at pH 7.4 and 25°C) [Zompra 2016]; 0.033 mM for gamma-Glu-Cys-Sar (mutant enzyme I104V, at pH 7.4 and 25°C) [Zompra 2016]; 0.074 mM for glutathione (mutant enzyme I104V, at pH 7.4 and 25°C) [Zompra 2016]; 0.15 mM for glutathione (mutant enzyme I104V/A113V, at pH 7.4 and 25°C) [Zompra 2016]; 0.3 mM for glutathione (wild type enzyme, at pH 7.4 and 25°C) [Zompra 2016]; 1.25 mM for Tic-Cys-Gly (wild type enzyme, at pH 7.4 and 25°C) [Zompra 2016]; 1.48 mM for gamma-Glu-Cys-Aib (mutant enzyme I104V/A113V, at pH 7.4 and 25°C) [Zompra 2016]; 2.24 mM for acetyl-gamma-Glu-Cys-Gly (mutant enzyme I104V/A113V, at pH 7.4 and 25°C) [Zompra 2016]; 3.18 mM for gamma-Glu-Cys-Sar (wild type enzyme, at pH 7.4 and 25°C) [Zompra 2016]; 3.22 mM for Hyp-Cys-Gly (wild type enzyme, at pH 7.4 and 25°C) [Zompra 2016]
kcat in Homo sapiens: 4.5 s-1 for 1-chloro-2,4-dinitrobenzene (minor enzyme form) [Awasthi 1984]; 7.67 s-1 for glutathione (minor enzyme form) [Awasthi 1984]; 12.2 s-1 for glutathione (major enzyme form) [Awasthi 1984]; 18.3 s-1 for 1-chloro-2,4-dinitrobenzene (major enzyme form) [Awasthi 1984]; 761 s-1 for 1-chloro-2,4-dinitrobenzene (transferase P1-1, cofactor: glutathione) [Caccuri 1996]; 76 s-1 for 1-chloro-2,4-dinitrobenzene [Ricci 1996]; 106 s-1 for 1-Fluoro-2,4-dinitrobenzene [Ricci 1996]; 0.19 s-1 for (+)-2-bromo-3-(4-nitrophenyl)propanoic acid (pH 7.4, 37°C, mutant enzyme R175A of glutathione transferase Zeta 1c-1c) [Board 2003]; 0.19 s-1 for GSH (pH 7.4, 37°C, mutant enzyme R175A of glutathione transferase Zeta 1c-1c, reaction with (+)-2-bromo-3-(4-nitrophenyl)propanoic acid) [Board 2003]; 0.347 s-1 for maleylacetone (pH 7.4, 37°C, glutathione transferase Zeta 1c-1c) [Board 2003]; 0.55 s-1 for (+)-2-bromo-3-(4-nitrophenyl)propanoic acid (pH 7.4, 37°C, enzyme variant glutathione transferase Zeta 1d-1d) [Board 2003]; 0.59 s-1 for (+)-2-bromo-3-(4-nitrophenyl)propanoic acid (pH 7.4, 37°C, enzyme variant glutathione transferase Zeta 1c-1c) [Board 2003]; 0.61 s-1 for (+)-2-bromo-3-(4-nitrophenyl)propanoic acid (pH 7.4, 37°C, mutant enzyme R175K of glutathione transferase Zeta 1c-1c) [Board 2003]; 0.61 s-1 for GSH (pH 7.4, 37°C, mutant enzyme R175K of glutathione transferase Zeta 1c-1c, reaction with (+)-2-bromo-3-(4-nitrophenyl)propanoic acid) [Board 2003]; 0.82 s-1 for (+)-2-bromo-3-(4-nitrophenyl)propanoic acid (pH 7.4, 37°C, enzyme variant glutathione transferase Zeta 1b-1b) [Board 2003]; 1 s-1 for (+)-2-bromo-3-(4-nitrophenyl)propanoic acid (pH 7.4, 37°C, mutant enzyme S15A of glutathione transferase Zeta 1c-1c) [Board 2003]; 1 s-1 for GSH (pH 7.4, 37°C, mutant enzyme S15A of glutathione transferase Zeta 1c-1c, reaction with (+)-2-bromo-3-(4-nitrophenyl)propanoic acid) [Board 2003]; 2.55 s-1 for (+)-2-bromo-3-(4-nitrophenyl)propanoic acid (pH 7.4, 37°C, mutant enzyme C16A of glutathione transferase Zeta 1c-1c) [Board 2003]; 2.55 s-1 for GSH (pH 7.4, 37°C, mutant enzyme C16A of glutathione transferase Zeta 1c-1c, reaction with (+)-2-bromo-3-(4-nitrophenyl)propanoic acid) [Board 2003]; 13 s-1 for (+)-2-bromo-3-(4-nitrophenyl)propanoic acid (pH 7.4, 37°C, enzyme variant glutathione transferase Zeta 1a-1a) [Board 2003]; 72.6 s-1 for maleylacetone (pH 7.4, 37°C, mutant enzyme S15A of glutathione transferase Zeta 1c-1c) [Board 2003]; 72.6 s-1 for GSH (pH 7.4, 37°C, mutant enzyme S15A of glutathione transferase Zeta 1c-1c, reaction with maleylacetone) [Board 2003]
kcat in Homo sapiens: 141 s-1 for maleylacetone (pH 7.4, 37°C, mutant enzyme C16A of glutathione transferase Zeta 1c-1c) [Board 2003]; 141 s-1 for GSH (pH 7.4, 37°C, mutant enzyme C16A of glutathione transferase Zeta 1c-1c, reaction with maleylacetone) [Board 2003]; 149 s-1 for maleylacetone (pH 7.4, 37°C, mutant enzyme R175A of glutathione transferase Zeta 1c-1c) [Board 2003]; 149 s-1 for GSH (pH 7.4, 37°C, mutant enzyme R175A of glutathione transferase Zeta 1c-1c, reaction with maleylacetone) [Board 2003]; 368 s-1 for maleylacetone (pH 7.4, 37°C, mutant enzyme R175K of glutathione transferase Zeta 1c-1c) [Board 2003]; 368 s-1 for GSH (pH 7.4, 37°C, mutant enzyme R175K of glutathione transferase Zeta 1c-1c, reaction with maleylacetone) [Board 2003]; 464 s-1 for maleylacetone (pH 7.4, 37°C, glutathione transferase Zeta 1c-1c) [Board 2003]; 464 s-1 for GSH (pH 7.4, 37°C, glutathione transferase Zeta 1c-1c, reaction with maleylacetone) [Board 2003]; 31 s-1 for 1,2-epoxy-3-(p-nitrophenoxy)propane (30°C, mutant enzyme Y108F) [Park 2005a]; 107 s-1 for GSH (30°C, mutant enzyme Y108F, reaction with 1,2-epoxy-3-(p-nitrophenoxy)propane) [Park 2005a]; 108 s-1 for GSH (30°C, wild-type enzyme, reaction with 1,2-epoxy-3-(p-nitrophenoxy)propane) [Park 2005a]; 110 s-1 for 1,2-dichloro-4-nitrobenzene (30°C, mutant enzyme Y108A) [Park 2005a]; 110 s-1 for 1,2-dichloro-4-nitrobenzene (30°C, mutant enzyme Y108F) [Park 2005a]; 110 s-1 for GSH (30°C, mutant enzyme Y108F, reaction with 1,2-dichloro-4-nitrobenzene) [Park 2005a]; 112 s-1 for 1,2-epoxy-3-(p-nitrophenoxy)propane (30°C, mutant enzyme Y108A) [Park 2005a]; 132 s-1 for GSH (30°C, mutant enzyme Y108A, reaction with 1,2-epoxy-3-(p-nitrophenoxy)propane) [Park 2005a]; 150 s-1 for GSH (30°C, mutant enzyme Y108W, reaction with 1,2-epoxy-3-(p-nitrophenoxy)propane) [Park 2005a]; 200 s-1 for cumene hydroperoxide (30°C, mutant enzyme Y108A) [Park 2005a]; 201 s-1 for 1,2-epoxy-3-(p-nitrophenoxy)propane (30°C, wild-type enzyme) [Park 2005a]; 210 s-1 for 1,2-dichloro-4-nitrobenzene (30°C, wild-type enzyme) [Park 2005a]; 302 s-1 for 1,2-epoxy-3-(p-nitrophenoxy)propane (30°C, mutant enzyme Y108W) [Park 2005a]; 320 s-1 for 1,2-dichloro-4-nitrobenzene (30°C, mutant enzyme Y108W) [Park 2005a]; 410 s-1 for GSH (30°C, mutant enzyme Y108A, reaction with 1,2-dichloro-4-nitrobenzene) [Park 2005a]; 410 s-1 for GSH (30°C, wild-type enzyme, reaction with 1,2-dichloro-4-nitrobenzene) [Park 2005a]; 700 s-1 for GSH (30°C, mutant enzyme Y108W, reaction with 1,2-dichloro-4-nitrobenzene) [Park 2005a]
kcat in Homo sapiens: 1020 s-1 for GSH (30°C, mutant enzyme Y108F, reaction with cumene hydroperoxide) [Park 2005a]; 1370 s-1 for GSH (30°C, wild-type enzyme, reaction with cumene hydroperoxide) [Park 2005a]; 1610 s-1 for GSH (30°C, mutant enzyme Y108W, reaction with cumene hydroperoxide) [Park 2005a]; 1700 s-1 for GSH (30°C, mutant enzyme Y108A, reaction with cumene hydroperoxide) [Park 2005a]; 2700 s-1 for cumene hydroperoxide (30°C, mutant enzyme Y108W) [Park 2005a]; 8100 s-1 for cumene hydroperoxide (30°C, mutant enzyme Y108F) [Park 2005a]; 9600 s-1 for cumene hydroperoxide (30°C, wild-type enzyme) [Park 2005a]; 47.3 s-1 for glutathione (pH 7.4, 30°C, purified recombinant isozyme P1-1) [Hayeshi 2007]; 82 s-1 for 1-chloro-2,4-dinitrobenzene (pH 7.4, 30°C, purified recombinant isozyme P1-1) [Hayeshi 2007]; 103.3 s-1 for 1-chloro-2,4-dinitrobenzene (pH 7.4, 30°C, purified recombinant isozyme P1-1) [Hayeshi 2007]; 0.07 s-1 for (S,S)-trans-stilbene oxide (wild type enzyme I10C, at 30°C in 250 mM Tris-HCl buffer, pH 7.2) [Ivarsson 2007]; 0.2 s-1 for (S,S)-trans-stilbene oxide (wild type enzyme G112C, at 30°C in 250 mM Tris-HCl buffer, pH 7.2) [Ivarsson 2007]; 0.37 s-1 for (R,R)-trans-stilbene oxide (wild type enzyme I10C, at 30°C in 250 mM Tris-HCl buffer, pH 7.2) [Ivarsson 2007]; 0.46 s-1 for (S,S)-trans-stilbene oxide (wild type enzyme, at 30°C in 250 mM Tris-HCl buffer, pH 7.2) [Ivarsson 2007]; 0.83 s-1 for (R,R)-1-phenylpropylene oxide (mutant enzyme I10C, at 30°C in 250 mM Tris-HCl buffer, pH 7.2) [Ivarsson 2007]; 1.1 s-1 for (S,S)-1-phenylpropylene oxide (wild type enzyme I10C, at 30°C in 250 mM Tris-HCl buffer, pH 7.2) [Ivarsson 2007]; 1.3 s-1 for (R,R)-trans-stilbene oxide (wild type enzyme G112C, at 30°C in 250 mM Tris-HCl buffer, pH 7.2) [Ivarsson 2007]; 2.3 s-1 for (S)-styrene-7,8-oxide (mutant enzyme I10C, at 30°C in 250 mM Tris-HCl buffer, pH 7.2) [Ivarsson 2007]; 2.4 s-1 for (S,S)-1-phenylpropylene oxide (wild type enzyme G112C, at 30°C in 250 mM Tris-HCl buffer, pH 7.2) [Ivarsson 2007]; 2.7 s-1 for (R)-styrene-7,8-oxide (mutant enzyme G112C, at 30°C in 250 mM Tris-HCl buffer, pH 7.2) [Ivarsson 2007]; 3.2 s-1 for (S)-styrene-7,8-oxide (mutant enzyme G112C, at 30°C in 250 mM Tris-HCl buffer, pH 7.2) [Ivarsson 2007]; 4.4 s-1 for (R)-styrene-7,8-oxide (mutant enzyme I10C, at 30°C in 250 mM Tris-HCl buffer, pH 7.2) [Ivarsson 2007]; 4.6 s-1 for (R,R)-1-phenylpropylene oxide (mutant enzyme G112C, at 30°C in 250 mM Tris-HCl buffer, pH 7.2) [Ivarsson 2007]
kcat in Homo sapiens: 4.8 s-1 for (R)-styrene-7,8-oxide (wild type enzyme, at 30°C in 250 mM Tris-HCl buffer, pH 7.2) [Ivarsson 2007]; 7.7 s-1 for (R,R)-trans-stilbene oxide (wild type enzyme, at 30°C in 250 mM Tris-HCl buffer, pH 7.2) [Ivarsson 2007]; 8.4 s-1 for (S)-styrene-7,8-oxide (wild type enzyme, at 30°C in 250 mM Tris-HCl buffer, pH 7.2) [Ivarsson 2007]; 9 s-1 for (S,S)-1-phenylpropylene oxide (wild type enzyme, at 30°C in 250 mM Tris-HCl buffer, pH 7.2) [Ivarsson 2007]; 17.7 s-1 for (R,R)-1-phenylpropylene oxide (wild type enzyme, at 30°C in 250 mM Tris-HCl buffer, pH 7.2) [Ivarsson 2007]; 367 s-1 for 3,4-dinitrobenzanilide (in phosphate buffered saline, pH 7.4, at 37°C) [Fujikawa 2008]; 0.035 s-1 for 1,3-Bis-(2-chloroethyl)-1-nitrosourea (pH 7.4, 37°C, recombinant wild-type isozyme GST-T1-1) [Larsson 2010]; 3.6 s-1 for 1,3-Bis-(2-chloroethyl)-1-nitrosourea (pH 7.4, 37°C, recombinant mutant F2:1215) [Larsson 2010]; 0.037 s-1 for iodobutane (pH 8.0, 30°C, recombinant wild-type enzyme) [Shokeer 2010]; 0.068 s-1 for iodohexane (pH 8.0, 30°C, recombinant wild-type enzyme) [Shokeer 2010]; 9.16 s-1 for iodomethane (pH 8.0, 30°C, recombinant wild-type enzyme) [Shokeer 2010]; 0.17 s-1 for glutathione (pH 7.4, 25°C, recombinant GSTk mutant S16A) [Wang 2011]; 0.32 s-1 for glutathione (pH 7.4, 25°C, recombinant GSTk mutant D69A) [Wang 2011]; 0.47 s-1 for glutathione (pH 7.4, 25°C, recombinant GSTk mutant D201A) [Wang 2011]; 0.47 s-1 for glutathione (pH 7.4, 25°C, recombinant GSTk mutant L183A) [Wang 2011]; 0.67 s-1 for glutathione (pH 7.4, 25°C, recombinant GSTk mutant R202A) [Wang 2011]; 0.75 s-1 for glutathione (pH 7.4, 25°C, recombinant GSTk mutant K62E) [Wang 2011]; 0.89 s-1 for glutathione (pH 7.4, 25°C, recombinant GSTk mutant K62A) [Wang 2011]; 0.99 s-1 for glutathione (pH 7.4, 25°C, recombinant GSTk mutant S200A) [Wang 2011]; 1.18 s-1 for glutathione (pH 7.4, 25°C, recombinant wild-type GSTk) [Wang 2011]; 1.19 s-1 for 1-chloro-2,4-dinitrobenzene (pH 7.4, 25°C, recombinant GSTk mutant L15A) [Wang 2011]; 1.33 s-1 for glutathione (pH 7.4, 25°C, recombinant GSTk mutant D69T) [Wang 2011]; 1.56 s-1 for glutathione (pH 7.4, 25°C, recombinant GSTk mutant Y18F) [Wang 2011]; 1.75 s-1 for glutathione (pH 7.4, 25°C, recombinant GSTk mutant N53A) [Wang 2011]; 2.29 s-1 for glutathione (pH 7.4, 25°C, recombinant GSTk mutant P56A) [Wang 2011]; 2.38 s-1 for 1-chloro-2,4-dinitrobenzene (pH 7.4, 25°C, recombinant GSTk mutant P17A) [Wang 2011]; 2.4 s-1 for 1-chloro-2,4-dinitrobenzene (pH 7.4, 25°C, recombinant GSTk mutant L58A) [Wang 2011]
kcat in Homo sapiens: 2.94 s-1 for 1-chloro-2,4-dinitrobenzene (pH 7.4, 25°C, recombinant GSTk mutant W126A) [Wang 2011]; 3.18 s-1 for 1-chloro-2,4-dinitrobenzene (pH 7.4, 25°C, recombinant GSTk mutant F83W) [Wang 2011]; 3.28 s-1 for 1-chloro-2,4-dinitrobenzene (pH 7.4, 25°C, recombinant GSTk mutant I44A) [Wang 2011]; 3.74 s-1 for glutathione (pH 7.4, 25°C, recombinant GSTk mutant S19A) [Wang 2011]; 3.94 s-1 for 1-chloro-2,4-dinitrobenzene (pH 7.4, 25°C, recombinant wild-type GSTk) [Wang 2011]; 4.18 s-1 for 1-chloro-2,4-dinitrobenzene (pH 7.4, 25°C, recombinant GSTk mutant F87A) [Wang 2011]; 4.5 s-1 for 1-chloro-2,4-dinitrobenzene (pH 7.4, 25°C, recombinant GSTk mutant P55A) [Wang 2011]; 5 s-1 for 1-chloro-2,4-dinitrobenzene (pH 7.4, 25°C, recombinant GSTk mutant L88A) [Wang 2011]; 5.11 s-1 for 1-chloro-2,4-dinitrobenzene (pH 7.4, 25°C, recombinant GSTk mutant M91K) [Wang 2011]; 5.5 s-1 for 1-chloro-2,4-dinitrobenzene (pH 7.4, 25°C, recombinant GSTk mutant M91A) [Wang 2011]; 5.78 s-1 for 1-chloro-2,4-dinitrobenzene (pH 7.4, 25°C, recombinant GSTk mutant F87W) [Wang 2011]; 6.24 s-1 for 1-chloro-2,4-dinitrobenzene (pH 7.4, 25°C, recombinant GSTk mutant F83A) [Wang 2011]; 7.83 s-1 for 1-chloro-2,4-dinitrobenzene (pH 7.4, 25°C, recombinant GSTk mutant P56A) [Wang 2011]; 0.31 s-1 for Tic-Cys-Gly (wild type enzyme, at pH 7.4 and 25°C) [Zompra 2016]; 0.39 s-1 for gamma-Glu-Cys-Sar (wild type enzyme, at pH 7.4 and 25°C) [Zompra 2016]; 0.53 s-1 for gamma-Glu-Cys-Sar (mutant enzyme I104V, at pH 7.4 and 25°C) [Zompra 2016]; 0.56 s-1 for gamma-Glu-Cys-Sar (mutant enzyme I104V/A113V, at pH 7.4 and 25°C) [Zompra 2016]; 1.03 s-1 for acetyl-gamma-Glu-Cys-Gly (mutant enzyme I104V/A113V, at pH 7.4 and 25°C) [Zompra 2016]; 1.04 s-1 for Hyp-Cys-Gly (wild type enzyme, at pH 7.4 and 25°C) [Zompra 2016]; 1.7 s-1 for glutathione (wild type enzyme, at pH 7.4 and 25°C) [Zompra 2016]; 1.91 s-1 for gamma-Glu-Cys-Aib (wild type enzyme, at pH 7.4 and 25°C) [Zompra 2016]; 2.29 s-1 for glutathione (mutant enzyme I104V/A113V, at pH 7.4 and 25°C) [Zompra 2016]; 2.52 s-1 for glutathione (mutant enzyme I104V, at pH 7.4 and 25°C) [Zompra 2016]
kcat/KM in Homo sapiens: 0.036 mM-1 s-1 for 1,3-Bis-(2-chloroethyl)-1-nitrosourea (pH 7.4, 37°C, recombinant wild-type isozyme GST-T1-1) [Larsson 2010]; 6.3 mM-1 s-1 for 1,3-Bis-(2-chloroethyl)-1-nitrosourea (pH 7.4, 37°C, recombinant mutant F2:1215) [Larsson 2010]; 4 mM-1 s-1 for brostallicin (pH 6.5, 25°C, isozyme GSTM2-2) [Pezzola 2010]; 11 mM-1 s-1 for brostallicin (pH 6.5, 25°C, isozyme GSTP1-1) [Pezzola 2010]; 0.701 mM-1 s-1 for iodobutane (pH 8.0, 30°C, recombinant wild-type enzyme) [Shokeer 2010]; 1.17 mM-1 s-1 for iodohexane (pH 8.0, 30°C, recombinant wild-type enzyme) [Shokeer 2010]; 107 mM-1 s-1 for iodomethane (pH 8.0, 30°C, recombinant wild-type enzyme) [Shokeer 2010]; 0.00304 mM-1 s-1 for glutathione (pH 7.4, 25°C, recombinant GSTk mutant D69A) [Wang 2011]; 0.00542 mM-1 s-1 for glutathione (pH 7.4, 25°C, recombinant GSTk mutant R202A) [Wang 2011]; 0.0098 mM-1 s-1 for glutathione (pH 7.4, 25°C, recombinant GSTk mutant S16A) [Wang 2011]; 0.0218 mM-1 s-1 for glutathione (pH 7.4, 25°C, recombinant GSTk mutant D69T) [Wang 2011]; 0.0297 mM-1 s-1 for glutathione (pH 7.4, 25°C, recombinant GSTk mutant K62E) [Wang 2011]; 0.0479 mM-1 s-1 for glutathione (pH 7.4, 25°C, recombinant GSTk mutant L183A) [Wang 2011]; 0.0763 mM-1 s-1 for glutathione (pH 7.4, 25°C, recombinant GSTk mutant Y18F) [Wang 2011]; 0.0992 mM-1 s-1 for glutathione (pH 7.4, 25°C, recombinant GSTk mutant D201A) [Wang 2011]; 0.232 mM-1 s-1 for glutathione (pH 7.4, 25°C, recombinant GSTk mutant S19A) [Wang 2011]; 0.386 mM-1 s-1 for glutathione (pH 7.4, 25°C, recombinant GSTk mutant N53A) [Wang 2011]; 0.712 mM-1 s-1 for glutathione (pH 7.4, 25°C, recombinant GSTk mutant K62A) [Wang 2011]; 0.737 mM-1 s-1 for 1-chloro-2,4-dinitrobenzene (pH 7.4, 25°C, recombinant GSTk mutant L15A) [Wang 2011]; 0.961 mM-1 s-1 for glutathione (pH 7.4, 25°C, recombinant GSTk mutant S200A) [Wang 2011]; 1.13 mM-1 s-1 for 1-chloro-2,4-dinitrobenzene (pH 7.4, 25°C, recombinant GSTk mutant L88A) [Wang 2011]; 1.36 mM-1 s-1 for glutathione (pH 7.4, 25°C, recombinant GSTk mutant P56A) [Wang 2011]; 1.63 mM-1 s-1 for 1-chloro-2,4-dinitrobenzene (pH 7.4, 25°C, recombinant GSTk mutant I44A) [Wang 2011]; 1.66 mM-1 s-1 for 1-chloro-2,4-dinitrobenzene (pH 7.4, 25°C, recombinant GSTk mutant L58A) [Wang 2011]; 3.58 mM-1 s-1 for 1-chloro-2,4-dinitrobenzene (pH 7.4, 25°C, recombinant wild-type GSTk) [Wang 2011]; 4.17 mM-1 s-1 for 1-chloro-2,4-dinitrobenzene (pH 7.4, 25°C, recombinant GSTk mutant P55A) [Wang 2011]; 4.19 mM-1 s-1 for 1-chloro-2,4-dinitrobenzene (pH 7.4, 25°C, recombinant GSTk mutant F87W) [Wang 2011]
kcat/KM in Homo sapiens: 4.59 mM-1 s-1 for 1-chloro-2,4-dinitrobenzene (pH 7.4, 25°C, recombinant GSTk mutant F87A) [Wang 2011]; 4.8 mM-1 s-1 for 1-chloro-2,4-dinitrobenzene (pH 7.4, 25°C, recombinant GSTk mutant F83A) [Wang 2011]; 4.97 mM-1 s-1 for 1-chloro-2,4-dinitrobenzene (pH 7.4, 25°C, recombinant GSTk mutant F83W) [Wang 2011]; 6.21 mM-1 s-1 for glutathione (pH 7.4, 25°C, recombinant wild-type GSTk) [Wang 2011]; 7 mM-1 s-1 for 1-chloro-2,4-dinitrobenzene (pH 7.4, 25°C, recombinant GSTk mutant P17A) [Wang 2011]; 8.11 mM-1 s-1 for 1-chloro-2,4-dinitrobenzene (pH 7.4, 25°C, recombinant GSTk mutant M91K) [Wang 2011]; 8.87 mM-1 s-1 for 1-chloro-2,4-dinitrobenzene (pH 7.4, 25°C, recombinant GSTk mutant M91A) [Wang 2011]; 10.6 mM-1 s-1 for 1-chloro-2,4-dinitrobenzene (pH 7.4, 25°C, recombinant GSTk mutant P56A) [Wang 2011]; 17.3 mM-1 s-1 for 1-chloro-2,4-dinitrobenzene (pH 7.4, 25°C, recombinant GSTk mutant W126A) [Wang 2011]; 0.12 mM-1 s-1 for gamma-Glu-Cys-Sar (wild type enzyme, at pH 7.4 and 25°C) [Zompra 2016]; 0.25 mM-1 s-1 for Tic-Cys-Gly (wild type enzyme, at pH 7.4 and 25°C) [Zompra 2016]; 0.32 mM-1 s-1 for Hyp-Cys-Gly (wild type enzyme, at pH 7.4 and 25°C) [Zompra 2016]; 0.46 mM-1 s-1 for acetyl-gamma-Glu-Cys-Gly (mutant enzyme I104V/A113V, at pH 7.4 and 25°C) [Zompra 2016]; 1.29 mM-1 s-1 for gamma-Glu-Cys-Aib (wild type enzyme, at pH 7.4 and 25°C) [Zompra 2016]; 5.67 mM-1 s-1 for glutathione (wild type enzyme, at pH 7.4 and 25°C) [Zompra 2016]; 15.27 mM-1 s-1 for glutathione (mutant enzyme I104V/A113V, at pH 7.4 and 25°C) [Zompra 2016]; 16.07 mM-1 s-1 for gamma-Glu-Cys-Sar (mutant enzyme I104V, at pH 7.4 and 25°C) [Zompra 2016]; 34 mM-1 s-1 for glutathione (mutant enzyme I104V, at pH 7.4 and 25°C) [Zompra 2016]; 39.68 mM-1 s-1 for gamma-Glu-Cys-Sar (mutant enzyme I104V/A113V, at pH 7.4 and 25°C) [Zompra 2016]

References:
[Awasthi 1984] Awasthi, Y.C.; Singh, S.V. Purification and characterization of a new form of glutathione S-transferase from human erythrocytes (1984), Biochem. Biophys. Res. Commun., 125, 1053-1060.
[Caccuri 1996] Caccuri, A.M.; Ascenzi, P.; Antonini, G.; Parker, M.W.; Oakley, A.J.; Chiessi, E.; Nuccetelli, M.; Battistoni, A.; Bellizia, A.; Ricci, G. Structural flexibility modulates the activity of human glutathione transferase P1-1. Influence of a poor co-substrate on dynamics and kinetics of human glutathione transferase (1996), J. Biol. Chem., 271, 16193-16198.
[Ricci 1996] Ricci, G.; Caccuri, A.M.; Lo Bello, M.; Rosato, N.; Mei, G.; Nicotra, M.; Chiessi, E.; Mazzetti, A.P.; Federici, G. Structural flexibility modulates the activity of human glutathione transferase P1-1. Role of helix 2 flexibility in the catalytic mechanism (1996), J. Biol. Chem., 271, 16187-16192.
[Board 2003] Board, P.G.; Taylor, M.C.; Coggan, M.; Parker, M.W.; Lantum, H.B.; Anders, M.W. Clarification of the role of key active site residues of glutathione transferase zeta/maleylacetoacetate isomerase by a new spectrophotometric technique (2003), Biochem. J., 374, 731-737.
[Park 2005a] Park, H.J.; Koh, J.U.; Ahn, S.Y.; Kong, K.H. Functional studies of tyrosine 108 residue in the active site of human glutathione S-transferase P1-1 (2005), Bull. Korean Chem. Soc., 26, 433-439.
[Hayeshi 2007] Hayeshi, R.; Mutingwende, I.; Mavengere, W.; Masiyanise, V.; Mukanganyama, S. The inhibition of human glutathione S-transferases activity by plant polyphenolic compounds ellagic acid and curcumin (2007), Food Chem. Toxicol., 45, 286-295.
[Ricci 2005] Ricci, G.; De Maria, F.; Antonini, G.; Turella, P.; Bullo, A.; Stella, L.; Filomeni, G.; Federici, G.; Caccuri, A.M. 7-Nitro-2,1,3-benzoxadiazole derivatives, a new class of suicide inhibitors for glutathione S-transferases. Mechanism of action of potential anticancer drugs (2005), J. Biol. Chem., 280, 26397-26405.
[Griswold 2006] Griswold, K.E.; Aiyappan, N.S.; Iverson, B.L.; Georgiou, G. The evolution of catalytic efficiency and substrate promiscuity in human theta class 1-1 glutathione transferase (2006), J. Mol. Biol., 364, 400-410.
[Cannady 2006] Cannady, E.A.; Chien, C.; Jones, T.M.; Borel, A.G. In vitro metabolism of the epoxide substructure of cryptophycins by cytosolic glutathione S-transferase: species differences and stereoselectivity (2006), Xenobiotica, 36, 659-670.
[Ivarsson 2007] Ivarsson, Y.; Norrgard, M.A.; Hellman, U.; Mannervik, B. Engineering the enantioselectivity of glutathione transferase by combined active-site mutations and chemical modifications (2007), Biochim. Biophys. Acta, 1770, 1374-1381.
[Fujikawa 2008] Fujikawa, Y.; Urano, Y.; Komatsu, T.; Hanaoka, K.; Kojima, H.; Terai, T.; Inoue, H.; Nagano, T. Design and synthesis of highly sensitive fluorogenic substrates for glutathione S-transferase and application for activity imaging in living cells (2008), J. Am. Chem. Soc., 130, 14533-14543.
[Huang 2008b] Huang, Y.C.; Misquitta, S.; Blond, S.Y.; Adams, E.; Colman, R.F. Catalytically active monomer of glutathione S-transferase pi and key residues involved in the electrostatic interaction between subunits (2008), J. Biol. Chem., 283, 32880-32888.
[Parker 2008] Parker, L.J.; Ciccone, S.; Italiano, L.C.; Primavera, A.; Oakley, A.J.; Morton, C.J.; Hancock, N.C.; Bello, M.L.; Parker, M.W. The anti-cancer drug chlorambucil as a substrate for the human polymorphic enzyme glutathione transferase P1-1: kinetic properties and crystallographic characterisation of allelic variants (2008), J. Mol. Biol., 380, 131-144.
[Wu 2007] Wu, Y.; Shen, J.; Yin, Z. Expression, purification and functional analysis of hexahistidine-tagged human glutathione S-transferase P1-1 and its cysteinyl mutants (2007), Protein J., 26, 359-370.
[Larsson 2010] Larsson, A.K.; Shokeer, A.; Mannervik, B. Molecular evolution of theta-class glutathione transferase for enhanced activity with the anticancer drug 1,3-bis-(2-chloroethyl)-1-nitrosourea and other alkylating agents (2010), Arch. Biochem. Biophys., 497, 28-34.
[Pezzola 2010] Pezzola, S.; Antonini, G.; Geroni, C.; Beria, I.; Colombo, M.; Broggini, M.; Mongelli, N.; Leboffe, L.; MacArthur, R.; Mozzi, A.F.; Federici, G.; Caccuri, A.M. Role of glutathione transferases in the mechanism of brostallicin activation (2010), Biochemistry, 49, 226-235.
[Shokeer 2010] Shokeer, A.; Mannervik, B. Residue 234 is a master switch of the alternative-substrate activity profile of human and rodent theta class glutathione transferase T1-1 (2010), Biochim. Biophys. Acta, 1800, 466-473.
[Gildenhuys 2010] Gildenhuys, S.; Dobreva, M.; Kinsley, N.; Sayed, Y.; Burke, J.; Pelly, S.; Gordon, G.P.; Sayed, M.; Sewell, T.; Dirr, H.W. Arginine 15 stabilizes an S(N)Ar reaction transition state and the binding of anionic ligands at the active site of human glutathione transferase A1-1 (2010), Biophys. Chem., 146, 118-125.
[Wang 2011] Wang, B.; Peng, Y.; Zhang, T.; Ding, J. Crystal structures and kinetic studies of human Kappa class glutathione transferase provide insights into the catalytic mechanism (2011), Biochem. J., 439, 215-225.
[Zompra 2016] Zompra, A.; Georgakis, N.; Pappa, E.; Thireou, T.; Eliopoulos, E.; Labrou, N.; Cordopatis, P.; Clonis, Y. Glutathione analogues as substrates or inhibitors that discriminate between allozymes of the MDR-involved human glutathione transferase P1-1 (2016), Biopolymers, 106, 330-344 .